# HTR2A-PDZK1 complex

Organism: Homo sapiens
Source: CORUM
Cell line: HEK 293 cells
Purification: coimmunoprecipitation
Reference: PMID 25562428

The corticotropin-releasing factor receptor 1 (CRFR1) and serotonin 2A receptor (5-HT2AR) are linked to cellular mechanisms underlying stress anxiety and depression. Both receptors are members of the G protein-coupled receptor (GPCR) superfamily and encode class I PSD-95/DiscsLarge/Zona Occludens 1 (PDZ) binding motifs (-S/T-x-V/I/L) at the end of their carboxyl-terminal tails. The study identified PDZK1, also referred to as Na(+)/H(+) exchange regulatory cofactor 3 (NHERF3) as both a CRFR1- and 5-HT2AR-interacting protein. While PDZK1 interactions with CRFR1 are PDZ binding motif-dependent, PDZK1 associates with 5-HT2AR in a PDZ binding motif-independent manner and CRFR1 expression, but not 5-HT2AR expression, redistributes PDZK1 to the plasma membrane in PDZ binding motif-dependent manner. PDZK1, negatively regulates 5-HT2AR endocytosis and has no effect upon 5-HT2AR-mediated ERK1/2 phosphorylation. In contrast, PDZK1 overexpression does not affect CRFR1 endocytosis, but selectively increases CRFR1-stimulated ERK1/2 phosphorylation. Similar to what has been previously reported for PSD-95 and SAP97, PDZK1 positively influences 5-HT2AR-stimulated inositol phosphate formation, but does not contribute to the regulation of CRFR1-mediated cAMP signaling. Taken together, these results indicate that PDZK1 differentially regulates the signaling and trafficking of CRFR1 and 5-HT2AR via PDZ-dependent and -independent mechanisms, respectively (PMID: 25562428).

Subunits (2):
- HTR2A (5-hydroxytryptamine receptor 2A): 5-hydroxytryptamine receptor 2A
- PDZK1 (PDZ domain containing 1): Na(+)/H(+) exchange regulatory cofactor NHE-RF3

Functions: G protein-coupled receptor signaling pathway; serotonin receptor signaling pathway; positive regulation of phosphatidylinositol biosynthetic process; negative regulation of G protein-coupled receptor internalization
